Organism: Pseudomonas fluorescens (strain SBW25)

Sub-pathway: pyridoxine 5'-phosphate from D-erythrose 4-phosphate
Step 2 of 5: Erythronate-4-phosphate dehydrogenase, gene pdxB (PFLU_1546), UniProt C3K5G7, EC 1.1.1.290
  4-phospho-D-erythronate + NAD(+) = (R)-3-hydroxy-2-oxo-4-phosphooxybutanoate + NADH + H(+) [RHEA:18829]
  Location: Cytoplasm
  Function: Catalyzes the oxidation of erythronate-4-phosphate to 3-hydroxy-2-oxo-4-phosphonooxybutanoate.
  Evidence for the pathway: by sequence model
Step 3 of 5: Phosphoserine aminotransferase, gene serC (PFLU_1644), UniProt C3K6J5, EC 2.6.1.52
  O-phospho-L-serine + 2-oxoglutarate = 3-phosphooxypyruvate + L-glutamate [RHEA:14329]
  4-(phosphooxy)-L-threonine + 2-oxoglutarate = (R)-3-hydroxy-2-oxo-4-phosphooxybutanoate + L-glutamate [RHEA:16573]
  Cofactors: pyridoxal 5'-phosphate
  Location: Cytoplasm
  Evidence for the pathway: by sequence model
Step 5 of 5: Pyridoxine 5'-phosphate synthase, gene pdxJ (PFLU_1063), UniProt C3K6Z0, EC 2.6.99.2
  3-amino-2-oxopropyl phosphate + 1-deoxy-D-xylulose 5-phosphate = pyridoxine 5'-phosphate + phosphate + 2 H2O + H(+) [RHEA:15265]
  Location: Cytoplasm
  Evidence for the pathway: by sequence model

Pathway: pyridoxine 5'-phosphate biosynthesis (cofactor biosynthesis) in Pseudomonas fluorescens (strain SBW25).
